Caption: Analytical procedure. Starting from the IgG glycan abundances measured using LC-ESI-MS (1), we calculated a correlation-based network (2) and mapped it to the known IgG glycosylation pathway (3). We found that most edges in the network corresponded to single enzymatic steps in the pathway (4). Based on this finding, we inferred unknown enzymatic reactions that were putatively involved in the synthesis of IgG glycans using a rule-based approach (5). We then replicated the findings using four cohorts (6) and performed different in vitro validation experiments to confirm the predicted reactions (7)
Paper: Network inference from glycoproteomics data reveals new reactions in the IgG glycosylation pathway. Elisa Benedetti, et al. Nat Commun. 2017;8:1483. PMC5684356, F1
Pathway figure: Analytical procedure
